ZNF688
Organism: Homo sapiens
Identifier: P0C7X2
Protein name: Zinc finger protein 688

Regulation collected from pathway and interaction resources:
- Binding partners, no direction known: ABI2 [HINT, HuRI; PMID 26871637]; CARD9 [HINT, HuRI; PMID 26871637]; MKRN3 [HINT, HuRI; PMID 26871637]

Intercellular roles and location: intracellular